Possible Homo sapiens genes, matched automatically to the figure's text: NKX3-1, PTEN, AR, CDK2, BAD, MDM2, BCL2, MTOR

Caption: . Analysis of predicted SLiMs with motif-breaking mutations in the KEGG human prostate cancer pathway. (A) KEGG human prostate cancer pathway (KEGG id: hsa05215). Proteins highlighted with orange in the pathway contain at least one predicted SLiM that has a motif-breaking mutation (COSMIC). (B) Sequence features of retinoblastoma-associated protein-1 (RB1) (phosphorylation sites from Phospho.ELM, domain predictions from SMART and PFAM, and order–disorder profile predictions from GlobPlot and IUPred). A potentially functional SH2-binding motif (606pYLSP609) with a multiple sequence alignment of orthologs from representative model organisms is highlighted in black. The alignment is generated using ClustalW and visualized using JalView. .
Paper: Proteome-wide analysis of human disease mutations in short linear motifs: neglected players in cancer? †Electronic supplementary information (ESI) available: Supplementary files 1–22 and supplementary Fig. 1–3. See DOI: 10.1039/c4mb00290c Click here for additional data file. Click here for additional data file. Click here for additional data file.  . Bora Uyar, et al. Mol Biosyst. 2014 Oct 26;10(10):2626-2642. PMC4306509, F6
Pathway figure: Human disease mutations in short linear motifs
